Drug: Lexgenleucel-T (USAN)
KEGG drug D09715

[Properties]
Type: Cellular therapy product

[Efficacy]
Antiviral

[Comment]
A lentiviral HIV-based vector encoding anti-HIV antisense envelope sequences
Treatment of HIV/AIDS

[Cross-references]
PubChem: 124490455
